# Sialyl-Tn (Gc)
KEGG glycan G00225
Also called: (GalNAc)1 (Neu5Gc)1 (Ser/Thr)1

Properties
Mass: 510.5 (Ser/Thr)
Composition: (GalNAc)1 (Neu5Gc)1 (Ser/Thr)1

Cross-references
CCSD
GlyTouCan: G65832SQ
JCGGDB: JCGG-STR026226

References
Gerken TA et al. Determination of the site-specific oligosaccharide distribution of the O-glycans attached to the porcine submaxillary mucin tandem repeat. Further evidence for the modulation of O-glycans side chain structures by peptide sequence. J Biol Chem 277:7736-51 (2002) PMID:11777921
Brinkman-Van der Linden EC and Varki A. New aspects of siglec binding specificities, including the significance of fucosylation and of the sialyl-Tn epitope. Sialic acid-binding immunoglobulin superfamily lectins. J Biol Chem 275:8625-32 (2000) PMID:10722702
